# High-throughput cluster 71
Organism: Saccharomyces cerevisiae S288C
Source: YHTP2008, clusters from affinity purification and mass spectrometry

Subunits:
- DML1
- KGD1
- KGD2
- LPD1
- YMR31

Related known complex: 2-oxoglutarate dehydrogenase